A biochemical reaction

Equation:
2 S-Adenosyl-L-methionine + Adenine in rRNA <=> 2 S-Adenosyl-L-homocysteine + N6-Dimethyladenine in rRNA

Compounds:
  S-Adenosyl-L-methionine (C00019, C15H22N6O5S)
  S-Adenosyl-L-homocysteine (C00021, C14H20N6O5S)
  Adenine in rRNA (C20648, C10H14N5O7P(C5H8O6PR)n(C5H8O6PR)n)
  N6-Dimethyladenine in rRNA (C20796, C12H18N5O7P(C5H8O6PR)n(C5H8O6PR)n)

Substrate-product pairs:
  S-Adenosyl-L-methionine / S-Adenosyl-L-homocysteine (RC00003)
  Adenine in rRNA / N6-Dimethyladenine in rRNA (RC03257)

The reaction described above: S-adenosyl-L-methionine:rRNA (adenine-N6-)-dimethyltransferase
KEGG reaction R10716

Enzymes:
  16S rRNA (adenine1518-N6/adenine1519-N6)-dimethyltransferase (EC 2.1.1.182)
  18S rRNA (adenine1779-N6/adenine1780-N6)-dimethyltransferase (EC 2.1.1.183)
  23S rRNA (adenine2085-N6)-dimethyltransferase (EC 2.1.1.184)

Orthologs:
  23S rRNA (adenine-N6)-dimethyltransferase (ermC, ermA, K00561)
  16S rRNA (adenine1518-N6/adenine1519-N6)-dimethyltransferase (ksgA, K02528): E. coli rsmA
  18S rRNA (adenine1779-N6/adenine1780-N6)-dimethyltransferase (DIM1, K14191): human DIMT1; budding yeast DIM1; Arabidopsis DIM1A, DIM1B

Comment:
  general reaction
  The enzyme ec 2.1.1.182 methylates adenine1518 and adenine1519 in 23S rRNA.
  The enzyme ec 2.1.1.183 methylates adenine1779 and adenine1780 in 18S rRNA.
  The enzyme ec 2.1.1.184 methylates adenine2085 in 23S rRNA.

Cross-references:
  RHEA: 42787
